# [Protein]-L-cysteine
KEGG compound C02743
Also called: Protein L-cysteine

Properties:
Formula: C4H6N2O2SR2

Reactions:
ATP + Long-chain fatty acid + [Protein]-L-cysteine <=> AMP + Diphosphate + [Protein]-S-(long-chain-acyl)-L-cysteine (R01407, EC 6.2.1.19)
DNA containing 6-O-methylguanine + [Protein]-L-cysteine <=> Protein S-methyl-L-cysteine + DNA containing guanine (R04314, EC 2.1.1.63)
S-Palmitoylprotein + H2O <=> Hexadecanoic acid + [Protein]-L-cysteine (R08602, EC 3.1.2.22)
Palmitoyl-CoA + [Protein]-L-cysteine <=> S-Palmitoylprotein + CoA (R10484, EC 2.3.1.225)
Long-chain aldehyde + [Protein]-L-cysteine + NADP+ <=> [Protein]-S-(long-chain-acyl)-L-cysteine + NADPH + H+ (R10549, EC 1.2.1.50)
NAD+ + Glycine + [Protein]-L-cysteine <=> ADP-5-ethyl-4-methylthiazole-2-carboxylate + Nicotinamide + [Protein]-dehydroalanine + 3 H2O (R10685, EC 2.4.2.60)
L-Cysteine + [Protein]-L-cysteine <=> L-Alanine + [Protein]-S-sulfanyl-L-cysteine (R11528, EC 2.8.1.7)
[Enzyme]-S-sulfanylcysteine + [Protein]-L-cysteine <=> [Enzyme]-cysteine + [Protein]-S-sulfanyl-L-cysteine (R11529, EC 2.8.1.7)
Protein S-(1-hydroxy-2-oxopropyl)-L-cysteine + H2O <=> [Protein]-L-cysteine + Lactate (R11564, EC 3.5.1.124)
5-Carboxy-1-(5-O-phospho-beta-D-ribofuranosyl)pyridin-1-ium-3-carbonyl adenylate + [Protein]-L-cysteine <=> AMP + [Protein]-S-[5-carboxy-1-(5-O-phosphono-beta-D-ribofuranosyl)pyridin-1-ium-3-carbonyl]-L-cysteine (R12060, EC 4.4.1.37)
[Protein]-L-cysteine + Pyridinium-3,5-biscarboxylic acid mononucleotide + ATP <=> [Protein]-dehydroalanine + Pyridinium-3-carboxy-5-thiocarboxylic acid mononucleotide + AMP + Diphosphate (R12062, EC 4.4.1.37)
1-(5-O-Phospho-beta-D-ribofuranosyl)-5-(sulfanylcarbonyl)pyridin-1-ium-3-carbonyl adenylate + [Protein]-L-cysteine <=> AMP + [Protein]-S-[1-(5-O-phosphono-beta-D-ribofuranosyl)-5-(sulfanylcarbonyl)pyridin-1-ium-3-carbonyl]-L-cysteine (R12064, EC 4.4.1.37)
[Protein]-L-cysteine + Pyridinium-3-carboxy-5-thiocarboxylic acid mononucleotide + ATP <=> [Protein]-dehydroalanine + Pyridinium-3,5-biscarboxylic acid mononucleotide + AMP + Diphosphate (R12066, EC 4.4.1.37)
Mercaptopyruvate + [Protein]-L-cysteine <=> Pyruvate + [Protein]-S-sulfanyl-L-cysteine (R12689, EC 2.8.1.2)
[Protein]-S-sulfanyl-L-cysteine + Thioredoxin <=> Hydrogen sulfide + [Protein]-L-cysteine + Thioredoxin disulfide (R12690, EC 2.8.1.2)
[Protein]-L-serine + [Protein]-L-cysteine <=> [Protein] with lanthionine crosslink + H2O (R13365, EC 3.13.2.4)
[Protein]-dehydroalanine + [Protein]-L-cysteine <=> [Protein] with lanthionine crosslink (R13367, EC 3.13.2.4)
[Protein]-L-threonine + [Protein]-L-cysteine <=> [Protein] with 3-methyllanthionine crosslink + H2O (R13368, EC 3.13.2.4)
[Protein]-(Z)-2-aminobutenoate + [Protein]-L-cysteine <=> [Protein] with 3-methyllanthionine crosslink (R13370, EC 3.13.2.4)
[Protein]-L-cysteine + Pyridinium-3,5-biscarboxylic acid mononucleotide + ATP + Reduced acceptor <=> [Protein]-L-cysteine + Pyridinium-3-carboxy-5-thiocarboxylic acid mononucleotide + AMP + Diphosphate + Acceptor (R13530, EC 4.4.1.45)
[Protein]-L-cysteine + 5-Carboxy-1-(5-O-phospho-beta-D-ribofuranosyl)pyridin-1-ium-3-carbonyl adenylate + Reduced acceptor <=> [Protein]-L-cysteine + Pyridinium-3-carboxy-5-thiocarboxylic acid mononucleotide + AMP + Acceptor (R13531, EC 4.4.1.45)
[Protein]-L-cysteine + Pyridinium-3-carboxy-5-thiocarboxylic acid mononucleotide + ATP + Reduced acceptor <=> [Protein]-L-cysteine + Pyridinium-3,5-bisthiocarboxylate mononucleotide + AMP + Diphosphate + Acceptor (R13532, EC 4.4.1.45)
[Protein]-L-cysteine + 1-(5-O-Phospho-beta-D-ribofuranosyl)-5-(sulfanylcarbonyl)pyridin-1-ium-3-carbonyl adenylate + Reduced acceptor <=> [Protein]-L-cysteine + Pyridinium-3,5-bisthiocarboxylate mononucleotide + AMP + Acceptor (R13533, EC 4.4.1.45)
[Protein]-S-sulfanyl-L-cysteine + 2 Protein N6-(lipoyl)lysine + 3 H2O <=> [Protein]-L-cysteine + 2 [Protein]-N6-[(R)-dihydrolipoyl]-L-lysine + Sulfite (R13542, EC 1.8.4.17)

Comment:
Generic compound in reaction hierarchy

Cross-references:
PubChem: 5703
